EC 2.6.1.26: thyroid-hormone transaminase (BRENDA)
Reaction: L-3,5,3'-triiodothyronine + 2-oxoglutarate = 3-[4-(4-Hydroxy-3-iodophenoxy)-3,5-diiodophenyl]-2-oxopropanoate + L-glutamate
Class: Transferases > Transferring nitrogenous groups > Transaminases
Synonyms: 3,5-dinitrotyrosine transaminase, aminotransferase, thyroid hormone
BRENDA pathways: tryptophan metabolism
KEGG pathways: Tryptophan metabolism
MetaCyc pathways: L-tryptophan degradation IV (via indole-3-lactate); L-tryptophan degradation VIII (to tryptophol); L-tryptophan degradation XIII (reductive Stickland reaction); indole-3-acetate biosynthesis II; indole-3-acetate biosynthesis VI (bacteria)

Soffer, R.L.; Hechtman, P.; Savage, M. L-Triiodothyronine aminotransferase (1973), J. Biol. Chem., 248, 1224-1230.
Organisms: Oryctolagus cuniculus
Natural substrates and products: L-3,5,3'-triiodothyronine + 2-oxoglutarate <=> 3-[4-(4-hydroxy-3-iodophenoxy)-3,5-diiodophenyl]-2-oxopropanoate + L-glutamate (product: i.e. 3,5,3'-triiodothyropyruvate + L-Glu)
Substrates and products: 3,5-dibromo-L-tyrosine + 2-oxoglutarate <=> 3-(3,5-dibromo-4-hydroxyphenyl)-2-oxopropanoate + L-glutamate; 3,5-diiodo-D-tyrosine + 2-oxoglutarate <=> 3-(3,5-diiodo-4-hydroxyphenyl)-2-oxopropanoate + L-glutamate (very low activity); 3,5-diiodo-L-tyrosine + 2-oxoglutarate <=> 3-(3,5-diiodo-4-hydroxyphenyl)-2-oxopropanoate + L-glutamate; 3,5-dinitro-L-tyrosine + 2-oxoglutarate <=> 3-(3,5-dinitro-4-hydroxyphenyl)-2-oxopropanoate + L-glutamate (product: i.e. 3,5-dinitro-p-hydroxyphenylpyruvic acid + Glu); 3-amino-L-tyrosine + 2-oxoglutarate <=> 3-(3-amino-4-hydroxyphenyl)-2-oxopropanoate + L-glutamate (very low activity); 3-iodo-L-tyrosine + 2-oxoglutarate <=> 3-(3-iodo-4-hydroxyphenyl)-2-oxopropanoate + L-glutamate; 3-nitro-L-tyrosine + 2-oxoglutarate <=> 3-(3-nitro-4-hydroxyphenyl)-2-oxopropanoate + L-glutamate; L-3,5,3'-triiodothyronine + oxaloacetate <=> 3-[4-(4-hydroxy-3-iodophenoxy)-3,5-diiodophenyl]-2-oxopropanoate + glycine (product: i.e. 3,5,3'-triiodothyrophenylpyruvate + Gly); L-3,5,3'-triiodothyronine + pyruvate <=> 3-[4-(4-hydroxy-3-iodophenoxy)-3,5-diiodophenyl]-2-oxopropanoate + L-alanine (product: i.e. 3,5,3'-triiodothyrophenylpyruvate + L-Ala); L-phenylalanine + 2-oxoglutarate <=> 3-(4-hydroxyphenyl)-2-oxopropanoate + L-glutamate (low activtiy); L-thyronine + 2-oxoglutarate -> ?; L-thyroxine + 2-oxoglutarate <=> 3-[4-(4-hydroxy-3,5-diiodophenoxy)-3,5-diiodophenyl]-2-oxopropanoate + L-glutamate; L-tryptophan + 2-oxoglutarate <=> 3-indole-2-oxopropanoate + L-glutamate (low activtiy); L-tyrosine + 2-oxoglutarate <=> 2-oxo-3-phenylpropanoate + L-glutamate (low activtiy); specific for 2-oxoglutarate; pyruvate and oxalacetate are ineffective with 3,5-dinitro-L-tyrosine and only partially effective with iodinated tyrosines
Cofactors: pyridoxal 5'-phosphate (partial requirement)
Activators (+): 2-mercaptoethanol (absolutely required)
Inhibitors (-): p-hydroxymercuribenzoate (complete inhibition at 0.1 mM)
KM: 0.034 mM for L-triiodothyronine (pH 7.8, 37°C); 0.2 mM for 2-oxoglutarate (cosubstrate triiodothyronine, pH 7.8, 37°C); 0.2 mM for 2-oxoglutarate (cosubstrate L-thyroxine, pH 7.8, 37°C); 0.9 mM for 3,5-diiodo-L-tyrosine (pH 7.8, 37°C); 2 mM for pyruvate (cosubstrate L-triiodothyronine, pH 7.8, 37°C); 2 mM for 2-oxoglutarate (cosubstrate 3,5-dinitro-L-tyrosine, pH 7.8, 37°C); 2.12 mM for L-thyronine (pH 7.8, 37°C); 3.8 mM for 3-iodo-L-tyrosine (pH 7.8, 37°C); 4.4 mM for 3,5-Dinitro-L-tyrosine (pH 7.8, 37°C)
kcat: 0.0233 s-1 for L-thyroxine (pH 7.8, 37°C); 0.0317 s-1 for L-triiodothyronine (pH 7.8, 37°C); 1.1 s-1 for 3,5-diiodo-L-tyrosine (pH 7.8, 37°C); 3.68 s-1 for 3-iodo-L-tyrosine (pH 7.8, 37°C); 6.6 s-1 for 3,5-diiodo-L-tyrosine (pH 7.8, 37°C); 39.9 s-1 for 3,5-Dinitro-L-tyrosine (pH 7.8, 37°C)
Specific activity: 0.013 µmol/min/mg (purified enzyme, substrates L-3,5,3'-triiodothyronine + 2-oxoglutarate); 15 µmol/min/mg (purified enzyme, substrates 3,5-dinitro-L-tyrosine + 2-oxoglutarate)
Localisation: cytosol
Source tissue: brain (low activity); heart (low activity); kidney; liver; lung (low activity); not in serum; skeletal muscle (low activity)
Subunits: dimer (2 * 48000, SDS-PAGE)
Molecular weight: 48000 Da (2 * 48000, SDS-PAGE); 95000 Da (glycerol density gradient centrifugation)
pH optimum: 7.4-8.6 (broad optimum)
pH range: 7-8.6 (pH 7.0: 30% of maximal activity with L-triiodothyronine, 15% of maximal activity with 3,5-dinitro-L-tyrosine, pH 7.4-8.6: maximal activity with triiodothyronine and 3,5-dinitro-L-tyrosine)
Storage: -20°C, 30% loss of activity per month